MNXR203095: reaction in the MetaNetX namespace

Reaction: dATP (MNXM286) + AMP (MNXM728294) = ADP (MNXM40333) + dADP (MNXM735047)
Mass and charge balanced.
Compounds:
- dATP (MNXM286; chebi:61404), C10H12N5O12P3, charge -4, SMILES NC1=NC=NC2=C1N=CN2[C@H]1C[C@H](O)[C@@H](COP(=O)([O-])OP(=O)([O-])OP(=O)([O-])[O-])O1
- AMP (MNXM728294; chebi:456215), C10H12N5O7P, charge -2, SMILES NC1=NC=NC2=C1N=CN2[C@@H]1O[C@H](COP(=O)([O-])[O-])[C@@H](O)[C@H]1O
- ADP (MNXM40333; chebi:456216), C10H12N5O10P2, charge -3, SMILES NC1=NC=NC2=C1N=CN2[C@@H]1O[C@H](COP(=O)([O-])OP(=O)([O-])[O-])[C@@H](O)[C@H]1O
- dADP (MNXM735047; chebi:57667), C10H12N5O9P2, charge -3, SMILES NC1=NC=NC2=C1N=CN2[C@H]1C[C@H](O)[C@@H](COP(=O)([O-])OP(=O)([O-])[O-])O1

The same reaction in each source database:
- Rhea 79899: dATP + AMP = dADP + ADP
- VMH ADK7: AMP + dATP => ADP + dADP
